SUGT1 (Homo sapiens): relations recorded in PhosphoSitePlus

SUGT1 has its phosphorylation controlled by PLK1 [PMID 20068231, 21712546, 21864708, 22869522, 23749302, 24719451 and 1 more].